L-isoleucine(in) + H(+)(out) = L-isoleucine(out) + H(+)(in)
Rhea reaction RHEA:73283

Left side:
- L-isoleucine [L-isoleucine zwitterion] (inside): CHEBI:58045; formula C6H13NO2, charge 0; SMILES CC[C@H](C)[C@H]([NH3+])C(=O)[O-]
- H(+) [hydron] (outside): CHEBI:15378; formula H, charge 1; SMILES [H+]
Right side:
- L-isoleucine [L-isoleucine zwitterion] (outside): CHEBI:58045; formula C6H13NO2, charge 0; SMILES CC[C@H](C)[C@H]([NH3+])C(=O)[O-]
- H(+) [hydron] (inside): CHEBI:15378; formula H, charge 1; SMILES [H+]
Reaction SMILES (left to right): CC[C@H](C)[C@H]([NH3+])C(=O)[O-].[H+]>>CC[C@H](C)[C@H]([NH3+])C(=O)[O-].[H+]
Status: approved, transport across a membrane, chemically balanced.
Cross-references: EcoCyc TRANS-RXN-281; MetaCyc TRANS-RXN-281

Enzymes curated in Swiss-Prot (1 proteins, 1 organisms):
- Escherichia coli (strain K12): yjeH, L-methionine/branched-chain amino acid exporter YjeH (P39277; physiological direction left-to-right; experimental; PMID:26319875)

Literature: PMID:26319875
